A mathematical model

Component input_values
  values: PLA = 2 mmHg, PRA = 0.00852183 mmHg

This is Guyton Model: Atrial Natriuretic Peptide (CellML model, repository biosimulations/biosimulations-physiome).

Publication: PMID 4334846

This is a CellML 1.1 version of the Atrial Natriuretic Peptide Module of the Guyton Circulation model. To run, click on "Solve using OpenCell" and all dependent files and components will be imported. To run offline, please download all files from the workspace into the same directory and open "atr_natriuretic_peptide_parent.cellml" in OpenCell.
This CellML model has been validated. Due to the differences between procedural code (in this case C-code) and declarative languages (CellML), some aspects of the original model were not able to be encapsulated by the CellML model (such as the damping of variables). This may effect the transient behaviour of the model, however the steady-state behaviour would remain the same. The equations in this file and the steady-state output from the model conform to the results from the MODSIM program.
Arthur Guyton (1919-2003) was an American physiologist who became famous for his 1950s experiments in which he studied the physiology of cardiac output and its relationship with the peripheral circulation. The results of these experiments challenged the conventional wisdom that it was the heart itself that controlled cardiac output. Instead Guyton demonstrated that it was the need of the body tissues for oxygen which was the real regulator of cardiac output. The "Guyton Curves" describe the relationship between right atrial pressures and cardiac output, and they form a foundation for understanding the physiology of circulation.
The Guyton model of fluid, electrolyte, and circulatory regulation is an extensive mathematical model of human circulatory physiology, capable of simulating a variety of experimental conditions, and contains a number of linked subsystems relating to circulation and its neuroendocrine control.
This is a CellML translation of the Guyton model of the regulation of the circulatory system. The complete model consists of separate modules each of which characterise a separate physiological subsystems. The Circulation Dynamics is the primary system, to which other modules/blocks are connected. The other modules characterise the dynamics of the kidney, electrolytes and cell water, thirst and drinking, hormone regulation, autonomic regulation, cardiovascular system etc, and these feedback on the central circulation model. The CellML code in these modules is based on the C code from the programme C-MODSIM created by Dr Jean-Pierre Montani.
This particular CellML model describes the control of atrial natriuretic peptide secretion by the left and right atria of the heart. It also calculates a multiplier factor for controlling the resistance of the afferent arterioles (AAR) of the kidneys.
There are several publications referring to the Guyton model. One of these papers is cited below:
Circulation: Overall Regulation, A.C. Guyton, T.G. Coleman, and H.J. Granger, 1972, Annual Review of Physiology , 34, 13-44. PubMed ID: 4334846